# Delavirdine Action Pathway (SMP0000738, PW000715)

Organism: Homo sapiens
Category: Drug Action

## Description
Delavirdine (also known as Rescriptor) is a non-nucleoside reverse transcriptase inhibitor (NNRTI) that can be used for treating HIV-1. Delavirdine can bind and inhibit the reverse transcriptase so that the DNA polymerase activities can be prevented, which lead to disruption of the enzyme's catalytic site and eventually lead to prevention of cell growth.

## Steps
1. Adenosine triphosphate => Pyrophosphate + Adenosine monophosphate; in Nucleus

## Metabolites
Adenosine monophosphate; Adenosine triphosphate; Pyrophosphate

## References
PMID 8815692